Organism: Narcissus pseudonarcissus (Daffodil)

Member: p-coumarate 3-hydroxylase, gene C3H, UniProt A0A2H5AIX6, EC 1.14.13.-
  Cofactors: heme
  Location: Membrane; Single-pass membrane protein
  Function: Cytochrome P450 which catalyzes 3'-hydroxylation of p-coumaric esters of shikimic/quinic acids to form lignin monomers and caffeic acid (By similarity). Involved in the biosynthesis of phenylpropanoids and Amaryllidaceae alkaloids, including haemanthamine- and crinamine-type alkaloids, promising anticancer agents (PubMed:29229969).
  Evidence for the pathway: curator inference (PMID:29229969)
Member: Trans-cinnamate 4-monooxygenase, gene C4H, UniProt A0A2H5AIX7, EC 1.14.14.91
  (E)-cinnamate + reduced [NADPH--hemoprotein reductase] + O2 = (E)-4-coumarate + oxidized [NADPH--hemoprotein reductase] + H2O + H(+) [RHEA:10608]
  Cofactors: heme
  Location: Membrane; Single-pass membrane protein
  Function: Catalyzes the first oxidative step of the phenylpropanoid pathway in higher plants by transforming trans-cinnamate into p-coumarate (By similarity). The compounds formed by this pathway are essential components for lignification, pollination, and defense against ultraviolet light, predators and pathogens (By similarity). Trans-4-coumarate is a precursor to all amaryllidaceae alkaloids such as galanthamine, lycorine and haemanthamine, and including haemanthamine- and crinamine-type alkaloids, promising anticancer agents (Probable).
  Evidence for the pathway: curator inference (PMID:29229969)
Member: Noroxomaritidine synthase 1, gene Cyp96T1, UniProt A0A2H5AJ00, EC 1.14.19.50
  4'-O-methylnorbelladine + reduced [NADPH--hemoprotein reductase] + O2 = (10bR,4aS)-noroxomaritidine + oxidized [NADPH--hemoprotein reductase] + 2 H2O + H(+) [RHEA:51260]
  4'-O-methylnorbelladine + reduced [NADPH--hemoprotein reductase] + O2 = (10bS,4aR)-noroxomaritidine + oxidized [NADPH--hemoprotein reductase] + 2 H2O + H(+) [RHEA:51264]
  Cofactors: heme
  Location: Membrane; Single-pass membrane protein
  Function: Cytochrome P450 that catalyzes an intramolecular para-para' C-C phenol coupling of 4'-O-methylnorbelladine in alkaloids biosynthesis, including haemanthamine- and crinamine-type alkaloids, promising anticancer agents. Catalyzes the formation of (10bR,4aS)-noroxomaritidine and (10bS,4aR)-noroxomaritidine from 4'-O-methylnorbelladine.
  Evidence for the pathway: by similarity
Member: Noroxomaritidine synthase 2, gene Cyp96T2, UniProt A0A2H5AIZ9, EC 1.14.19.50
  4'-O-methylnorbelladine + reduced [NADPH--hemoprotein reductase] + O2 = (10bR,4aS)-noroxomaritidine + oxidized [NADPH--hemoprotein reductase] + 2 H2O + H(+) [RHEA:51260]
  4'-O-methylnorbelladine + reduced [NADPH--hemoprotein reductase] + O2 = (10bS,4aR)-noroxomaritidine + oxidized [NADPH--hemoprotein reductase] + 2 H2O + H(+) [RHEA:51264]
  Cofactors: heme
  Location: Membrane; Single-pass membrane protein
  Evidence for the pathway: by similarity
Member: Noroxomaritidine synthase 2, gene Cyp96T2, UniProt A0A2H5AIZ9, EC 1.14.19.50
  4'-O-methylnorbelladine + reduced [NADPH--hemoprotein reductase] + O2 = (10bR,4aS)-noroxomaritidine + oxidized [NADPH--hemoprotein reductase] + 2 H2O + H(+) [RHEA:51260]
  4'-O-methylnorbelladine + reduced [NADPH--hemoprotein reductase] + O2 = (10bS,4aR)-noroxomaritidine + oxidized [NADPH--hemoprotein reductase] + 2 H2O + H(+) [RHEA:51264]
  Cofactors: heme
  Location: Membrane; Single-pass membrane protein
  Function: Cytochrome P450 that catalyzes an intramolecular para-para' C-C phenol coupling of 4'-O-methylnorbelladine in alkaloids biosynthesis, including haemanthamine- and crinamine-type alkaloids, promising anticancer agents. Catalyzes the formation of (10bR,4aS)-noroxomaritidine and (10bS,4aR)-noroxomaritidine from 4'-O-methylnorbelladine.
  Evidence for the pathway: curator inference (PMID:29229969)
Member: Norbelladine 4'-O-methyltransferase, gene N4OMT, UniProt A0A2H5AIZ6, EC 2.1.1.336
  norbelladine + S-adenosyl-L-methionine = 4'-O-methylnorbelladine + S-adenosyl-L-homocysteine + H(+) [RHEA:51268]
  Cofactors: Mg(2+)
  Evidence for the pathway: curator inference (PMID:29229969)
Member: Norbelladine synthase, gene NBS, UniProt A0A3G5BB24, EC 4.2.1.-
  3,4-dihydroxybenzaldehyde + tyramine + AH2 => norbelladine + A + H2O [RHEA:63188] PMID:30526483
  Function: Catalyzes the condensation of tyramine and 3,4-dihydroxybenzaldehyde (3,4-DHBA) to form norbelladine, the common precursor to all Amaryllidaceae alkaloids such as galanthamine, lycorine and haemanthamine, and including haemanthamine- and crinamine-type alkaloids, promising anticancer agents.
  Evidence for the pathway: experimental (PMID:30526483)
Member: Noroxomaritidine/norcraugsodine reductase, gene NR, UniProt A0A1A9TAK5, EC 1.1.1.-
  (10bR,4aS)-noroxomaritidine + NADPH + H(+) => (10bR,4aS)-oxomaritidine + NADP(+) [RHEA:63196] PMID:27252378
  (10bS,4aR)-noroxomaritidine + NADPH + H(+) => (10bS,4aR)-oxomaritidine + NADP(+) [RHEA:63200] PMID:27252378
  Function: In the Amaryllidaceae alkaloids biosynthesic pathway, catalyzes the conversion of noroxomaritidine to oxomaritidine, a precursor of haemanthamine- and crinamine-type alkaloids, promising anticancer agents (PubMed:27252378). Can also, to some extent, catalyze the condensation of 3,4-dihydroxybenzaldehyde (3,4-DHBA) and tyramine to produce norbelladine, and of isovanillin and tyramine to produce 4'-O-methylnorbelladine (PubMed:27252378).
  Evidence for the pathway: experimental (PMID:27252378, PMID:29229969)
Member: Histone H3, UniProt P80553
  Location: Nucleus. Chromosome. Nucleus, nucleolus
  Function: Core component of nucleosome. Nucleosomes wrap and compact DNA into chromatin, limiting DNA accessibility to the cellular machineries which require DNA as a template. Histones thereby play a central role in transcription regulation, DNA repair, DNA replication and chromosomal stability. DNA accessibility is regulated via a complex set of post-translational modifications of histones, also called histone code, and nucleosome remodeling.
  Evidence for the pathway: curator inference (PMID:29229969)
Member: Phenylalanine ammonia-lyase 1, gene PAL1, UniProt A0A2H5AIW0, EC 4.3.1.24
  L-phenylalanine = (E)-cinnamate + NH4(+) [RHEA:21384]
  Location: Cytoplasm
  Function: This is a key enzyme of plant metabolism catalyzing the first reaction in the biosynthesis from L-phenylalanine of a wide variety of natural products based on the phenylpropane skeleton.
  Evidence for the pathway: curator inference (PMID:29229969)
Member: Phenylalanine ammonia-lyase 2, gene PAL2, UniProt A0A2H5AIY6, EC 4.3.1.24
  L-phenylalanine = (E)-cinnamate + NH4(+) [RHEA:21384]
  Location: Cytoplasm
  Evidence for the pathway: curator inference (PMID:29229969)
Member: Tyrosine decarboxylase 1, gene TYDC1, UniProt A0A2H5AIY0, EC 4.1.1.25
  L-tyrosine + H(+) = tyramine + CO2 [RHEA:14345] PMID:29229969
  Cofactors: pyridoxal 5'-phosphate
  Function: Catalyzes the decarboxylation of L-tyrosine to tyramine, which is converted to norbelladine, a precursor to all Amaryllidaceae alkaloids such as galanthamine, lycorine and haemanthamine, and including haemanthamine- and crinamine-type alkaloids, promising anticancer agents.
  Evidence for the pathway: curator inference (PMID:29229969)
Member: Tyrosine decarboxylase 2, gene TYDC2, UniProt A0A2H5AIY2, EC 4.1.1.25
  L-tyrosine + H(+) = tyramine + CO2 [RHEA:14345] PMID:29229969
  Cofactors: pyridoxal 5'-phosphate
  Function: Catalyzes the decarboxylation of L-tyrosine to tyramine, which is converted to norbelladine, a precursor to all Amaryllidaceae alkaloids such as galanthamine, lycorine and haemanthamine, and including haemanthamine- and crinamine-type alkaloids, promising anticancer agents.
  Evidence for the pathway: curator inference (PMID:29229969)

Pathway: Alkaloid biosynthesis in Narcissus pseudonarcissus (Daffodil).
